MNXR204723: reaction in the MetaNetX namespace

Reaction: (4Z,7Z,10Z,13Z,16Z)-docosapentaenoyl-CoA (MNXM1106061) + diphosphate (MNXM11) + AMP (MNXM728294) = docosa-4,7,10,13,16-pentaenoic acid (MNXM1560581) + ATP (MNXM3) + CoA (MNXM727276)
Mass and charge balanced.
Compounds:
- (4Z,7Z,10Z,13Z,16Z)-docosapentaenoyl-CoA (MNXM1106061; chebi:76368), C43H64N7O17P3S, charge -4, SMILES CCCCC/C=C\C/C=C\C/C=C\C/C=C\C/C=C\CCC(=O)SCCNC(=O)CCNC(=O)[C@H](O)C(C)(C)COP(=O)([O-])OP(=O)([O-])OC[C@H]1O[C@@H](N2C=NC3=C2N=CN=C3N)[C@H](O)[C@@H]1OP(=O)([O-])[O-]
- diphosphate (MNXM11; chebi:33019), HO7P2, charge -3, SMILES [H]OP(=O)([O-])OP(=O)([O-])[O-]
- AMP (MNXM728294; chebi:456215), C10H12N5O7P, charge -2, SMILES NC1=NC=NC2=C1N=CN2[C@@H]1O[C@H](COP(=O)([O-])[O-])[C@@H](O)[C@H]1O
- docosa-4,7,10,13,16-pentaenoic acid (MNXM1560581; vmhM:dcsptn1), C22H33O2, charge -1, SMILES CCCCC/C=C/C/C=C\C/C=C\C/C=C\C/C=C\CCC(=O)[O-]
- ATP (MNXM3; chebi:30616), C10H12N5O13P3, charge -4, SMILES NC1=NC=NC2=C1N=CN2[C@@H]1O[C@H](COP(=O)([O-])OP(=O)([O-])OP(=O)([O-])[O-])[C@@H](O)[C@H]1O
- CoA (MNXM727276; chebi:57287), C21H32N7O16P3S, charge -4, SMILES CC(C)(COP(=O)([O-])OP(=O)([O-])OC[C@H]1O[C@@H](N2C=NC3=C2N=CN=C3N)[C@H](O)[C@@H]1OP(=O)([O-])[O-])[C@@H](O)C(=O)NCCC(=O)NCCS

The same reaction in each source database:
- VMH FACOAL2251: ATP + Coenzyme A + docosa-4,7,10,13,16-pentaenoic acid => AMP + Diphosphate + docosa-4,7,10,13,16-pentaenoyl coenzyme A
- VMH HMR_3001: ATP + Coenzyme A + docosa-4,7,10,13,16-pentaenoic acid => AMP + Diphosphate + docosa-4,7,10,13,16-pentaenoyl coenzyme A
